microRNA: hsa-miR-154-3p
Species: Homo sapiens
Database: DIANA-TarBase

Experimentally supported targets (55):
ACTN1 AK4 ASAP2 BACH1 C6orf89 CALM1 CAMSAP2 CAPZA1 CCNT2 CDCA7L CELF1 CHCHD2 CLDN11 CNBP CNOT8 CRKL CTNND1 DDX42 DNAJC3 DPM1 DYNC1H1 EFNA5 GUCY1A2 HAT1 HSPD1
KBTBD2 KBTBD8 KDM1A LRP1 MAT2A MGA MORC3 MRPL3 NAMPT OLA1 PLAT PRDX1 PRRC2C PTX3 PUM1 RAPH1 RBMS1 RCN2 RICTOR RRP12 SECISBP2L SERBP1 SH3RF1 ST3GAL3 STC1
TBC1D22B TNPO1 UBE2C ZBED6 ZNF844
